Extracellular exchange in Escherichia coli BL21(DE3)
Subsystem of iB21_1397, a genome-scale metabolic model of Escherichia coli BL21(DE3). It holds 384 reactions.

Boundary reactions, extracellular space, leaves the system: 6 Aminopenicillanic acid; 4 Hydroxyphenylacetic acid; Penicillin G; Phenylacetic acid; Salicin; 5-Methylthio-D-ribose; L-alanine-D-glutamate; L-alanine-D-glutamate-meso-2,6-diaminoheptanedioate; L-alanine-D-glutamate-meso-2,6-diaminoheptanedioate-D-alanine; L-alanine-L-glutamate; Acetate; Acetoacetate; Acetaldehyde; N-Acetyl-D-galactosamine; N-Acetyl-D-galactosamine 1-phosphate; N-Acetyl-D-glucosamine; (R)-Propane-1,2-diol; (S)-Propane-1,2-diol; 1,4-alpha-D-glucan; 1,5-Diaminopentane; 2',3'-Cyclic AMP; 2',3'-Cyclic CMP; 2',3'-Cyclic GMP; 2',3'-Cyclic UMP; 2,3-diaminopropionate; Meso-2,6-Diaminoheptanedioate; 2-Dehydro-3-deoxy-D-gluconate; 3,4-Dihydroxyphenylacetaldehyde; 3 AMP; N-Acetyl-D-glucosamine 1-phosphate; N-Acetyl-D-mannosamine; N-Acetylmuramate; N-Acetylneuraminate; 3 CMP; Guanosine 3 phosphate; 3-hydroxycinnamic acid; 4-Amino-4-deoxy-L-arabinose modified core oligosaccharide lipid A; O-Acetyl-L-serine; Adenine; Adenosine; 3-Hydroxypropanoate; 3-(3-hydroxy-phenyl)propionate; 3 UMP; 4-Aminobutanoate; 4-Hydroxyphenylacetaldehyde; Adenosylcobalamin; Silver; Agmatine; 2-Oxoglutarate; Beta-Alanine; 5-Dehydro-D-gluconate; D-Alanine; L-Alanine; D-Alanyl-D-alanine; D-Allose; Allantoin; AMP; N-Acetyl-D-glucosamine(anhydrous)N-Acetylmuramic acid; L-Arabinose; Arbutin; Aerobactin minus Fe3; Aerobactin; L-Arginine; Deoxyinosine; Dimethyl sulfide; L-Ascorbate; L-Asparagine; Dimethyl sulfoxide; Dopamine; Arsenite; L-Aspartate; Biotin; Butyrate (n-C4:0); Butanesulfonate; Doxorubicin; DTMP; DUMP; Deoxyuridine; (enterobacterial common antigen)x4 core oligosaccharide lipid A; Phosphoethanolamine KDO(2)-lipid (A); Enterochelin; Cobinamide; Ethanolamine; Ethanesulfonate; Ethanol; Cadmium; Cys Gly; Choline; D-Fructose 6-phosphate; Formaldehyde; N,N'-diacetylchitobiose; Citrate; Fe(III)dicitrate; Chloramphenicol; Ferric 2,3-dihydroxybenzoylserine; CMP; Fe(III)hydroxamate; Fe(III)hydoxamate, unloaded; Ferrichrome; Ferrichrome minus Fe(III); Fe-enterobactin; Core oligosaccharide lipid A; Core oligosaccharide lipid A diphosphate; Coprogen; Coprogen unloaded (no Fe(III)); L-Carnitine; Generic ferrioxamine-Fe-III; Ferroxamine minus Fe(3); Formate; D-Carnitine; Cytosine; Cu+; D-Fructose; Fructoselysine; D-Fructuronate; Hydrogen cyanide; L-Fucose; Fumarate; Cyanate; D-Cysteine; L-Cysteine; Fusidic acid; D-Glucose 1-phosphate; Cytidine; Deoxyadenosine; DAMP; Decanoate (n-C10:0); DCMP; Sn-Glycero-3-phosphocholine; Sn-Glycero-3-phosphoethanolamine; Glycerophosphoglycerol; Sn-Glycero-3-phospho-1-inositol; Deoxycytidine; Dodecanoate (n-C12:0); DGMP; Deoxyguanosine; Glycerophosphoserine; Psicoselysine; D-Glucose 6-phosphate; D-Galactose; Beta D-Galactose; Alpha-D-Galactose 1-phosphate; D-Galactarate; D-Galactonate; L-Galactonate; Galactitol; D-Galacturonate; Dihydroxyacetone; DIMP C10H12N4O7P; Hepta-acylated KDO(2)-lipid (A).
Boundary reactions, extracellular space, leaves the system: Hexadecanoate (n-C16:0); Hexadecenoate (n-C16:1); Mercury charged 2; L-Histidine; L-Homoserine; Hexanoate (n-C6:0); D-Glucosamine; D-Glucosamine 6-phosphate; Gamma-butyrobetaine; Hypoxanthine; O-Phospho-L-serine; L-Idonate; L-Isoleucine; GDP; D-Gluconate; D-Glucarate; D-Glucuronate; D-Glucuronate 1-phosphate; IMP; Indole; Myo-Inositol; Inosine; Isethionic acid; L-Glutamine; Putrescine; L-Glutamate; Glycine; D-Glyceraldehyde; KDO(2)-lipid IV(A); D-Lactate; Glycine betaine; L-Lactate; Glycerol; Pyridoxamine; (R)-Glycerate; Glycerol 2-phosphate; Lactose; L-Leucine; KDO(2)-lipid (A); Cold adapted KDO(2)-lipid (A); Glycerol 3-phosphate; Pyridoxal; Glycolate; Lipoate; L-Lysine; L-Lyxose; GMP; Guanosine; Pyridoxine; Oxidized glutathione; D-Malate; L-Malate; Reduced glutathione; GTP; Guanine; Maltose; Maltohexaose; Maltopentaose; Hydrogen; Pyruvate; Hydrogen peroxide; Hydrogen sulfide; Maltotriose; Maltotetraose; D-Mannose; D-Mannose 6-phosphate; Hepta-acylated core oligosaccharide lipid A (E. coli); Quinate; 2(alpha-D-Mannosyl)-D-glycerate; Melibiose; Alpha-D-Ribose 5-phosphate; Methanol; D-Methionine; Rifampin; L-Methionine; D-Ribose; L-methionine-R-sulfoxide; L-Methionine Sulfoxide; Minocycline; L-Rhamnose; Myo-Inositol hexakisphosphate; S-Methyl-L-methionine; D-Mannitol; Methanesulfonate; Nitrous oxide; Nicotinate; D-Sorbitol; NMN; Nitric oxide; Nitrite; Nitrate; Novobiocin; D-Serine; (O16 antigen)x4 core oligosaccharide lipid A; Superoxide anion; Octadecanoate (n-C18:0); Octadecenoate (n-C18:1); Octanoate (n-C8:0); Ornithine; Orotate; Phenylacetaldehyde; L-Serine; Phenethylamine; L-Phenylalanine; Protoheme; Shikimate; (R)-Pantothenate; Propionate (n-C3:0); Propanal; Sulfur dioxide; Phenylpropanoate; Phosphonate; L-Proline; L-Prolinylglycine; Sulfite; Spermidine; Succinate; Sucrose; Sulfoacetate; D-tartrate; L-tartrate; Taurine; Thiocyanate; Thiamin; L-Threonine; L-Threonine O-3-phosphate; Thymine; Thymidine; Trimethylamine; Trimethylamine N-oxide; Trehalose; L-Tryptophan; Thiosulfate; Tetradecanoate (n-C14:0); Tetradecenoate (n-C14:1); Tetracycline; Tyramine; L-Tyrosine; Phosphotyrosine; UDP-N-acetyl-D-glucosamine; UDP-N-acetyl-D-galactosamine; UDPglucose; UDPgalactose; UDP-D-glucuronate; UMP; Uracil; Urea; Uridine; L-Valine; Xanthine.
Boundary reactions, extracellular space, leaves the system: Xanthosine 5'-phosphate; Xanthosine; D-Xylose; L-Xylulose; Ferrioxamine-B-fe; 4-Hydroxyphenylacetate; 4-Aminobenzoate; Cis-Aconitate; L Cystine; Ferrioxamine-B; 2-3-dihydroxybenzoylserine trimer-Fe-III; Tricarballylate; Trithionate; 4-Hydroxy-L-threonine; Ferrioxamine-E-fe; Deoxyribose; Salmochelin-S4-Fe-III; D-Glycerate 2-phosphate; Ferrioxamine-E; 2-3-dihydroxybenzoylserine trimer; Tetrathionate; Formamide; Salmochelin-S4; Membrane LPS mixture; Salmochelin-SX; 2-Aminoethylphosphonate; Isocitrate; Oxaloacetate; Phosphoenolpyruvate; Salmochelin-S2-Fe-III; O-antigen-x20-core-oligosaccharide-lipid-A; D-Tagatose; Residual-atoms-of-reaction-DMBZIDSYN; Undecaprenyl diphosphate galactose-rhamnose-mannose-abequose-acetyl; L-gulonate; Salmochelin-S2; Ferrioxamine-G; N Ribosylnicotinamide; Aminoimidazole-riboside; 1-deoxy-D-xylulose; 3-Phospho-D-glycerate; Ferrioxamine-G-fe; Diacetyl C4H6O2; Cellobiose; R R 2 3 Butanediol C4H10O2; 1,3-Propanediol; Undecaprenyl diphosphate galactose-rhamnose-mannose-abequose; Ribitol; Benzoate; D-Arabitol; D Galactosamine; Raffinose; O6 antigen x4 core oligosaccharide lipid A; Iron; KO-KDO-LIPID A; 3 Hydroxyphenylacetic acid; D Arabinose; 3 Nitrotyramine.
Boundary reactions, extracellular space, both ways: Calcium; Cob(I)alamin; Fe2+; Iron (Fe3+); Chloride; CO2; Co2+; Copper; D-Glucose; Potassium; H+; H2O; Magnesium; Manganese; Molybdate; Sodium; Ammonium; Nickel; Selenate; O2; Phosphate; Selenite; Sulfate; Tungstate; Zinc.
Boundary reactions, extracellular space, closed by default: Chitobiose.